N/A, Parent compound is converted to the reactive metabolite and forms free radicals leading to oxidation of heme iron(II) in hemoglobin to iron(III)
Key event 213, AOP-Wiki

Level of organisation: Molecular
Component: process heme oxidation (GO:0006788), action increased
Downstream events: Increase, Oxidative Stress; Damaging, Red blood cells; hemolysis; Formation, Formation of hemoglobin adducts; Altered regulation, Alpha hemoglobin

Part of:
- Oxidation of iron in hemoglobin leading to hematotoxicity (AOP 31, as molecular initiating event)